Pathway figure: Two Structural and Functional Domains of MESD Required for Proper Folding and Trafficking of LRP5/6
Paper: Two Structural and Functional Domains of MESD Required for Proper Folding and Trafficking of LRP5/6. Jianglei Chen, et al. Structure. ;19(3):313-323. PMC3084530, Figure 7
Possible Homo sapiens genes, matched automatically to the figure's text: WNT3, WNT10B, WNT2B, WNT1, WNT5A, WNT9A, WNT7A, WNT4, WNT11, WNT2, WNT10A, PLXNA3, WNT16, WNT8B, WNT3A, WNT6, WNT9B, WNT5B, LRP6, WNT8A, WNT7B

Caption: The rigid chaperone domain (Ch) of MESD binds to the newly synthesized BP domain of LRP6, serving as a folding template. After BP domain properly folded, MESD switches the binding from the rigid chaperone domain to the flexible escort domain (Es), safely guarding the mature receptor traveling from the ER to the Golgi, preventing premature ligand (Lig) binding. The acidic environment of the Golgi activates the histidine switch in the BP domain that leads to the dissociation of MESD from the receptor. MESD will be retrieved back to the ER by the KDEL-receptor. The properly folded receptor will be properly post-translationally modified and further reach the cell membrane for activation of canonical WNT pathway. RAP goes through a similar cycle for promoting the ligand-binding domain folding and trafficking as described before ().
